Transcription factor: VSX1 (visual system homeobox 1)
Organism: Homo sapiens
Source: CollecTRI
Content: signed transcription factor to target gene interactions collected from curated and text-mined resources

Targets with no sign in the literature, counted as activated by default (5):
- HTT (huntingtin): ExTRI; PMID 15647262
- MCL1 (MCL1 apoptosis regulator, BCL2 family member): ExTRI; PMID 23872918
- NXNL1 (nucleoredoxin like 1): ExTRI, NTNU curated; PMID 19843539
- SHH (sonic hedgehog signaling molecule): ExTRI; PMID 19477957
- VSX1 (visual system homeobox 1): ExTRI; PMID 17919464
